L-isoleucine biosynthesis I (from threonine)
Organism: Saccharomyces cerevisiae S288C
Type: Gene Ontology causal activity model
Gene products: BAT1, BAT2, CPX-3034, ILV1, ILV3, ILV5

Activities in causal order:
1. threonine deaminase activity, enabled by ILV1 [automatically integrated combinatorial: GO_REF:0000123]
   L-threonine zwitterion => 2-oxobutanoate + ammonium [GO_REF:0000123]
   occurs in: cytosol [GO_REF:0000123]
   part of: L-isoleucine biosynthetic process [GO_REF:0000123]
   provides input for step 2 (CPX-3034 acetolactate synthase activity) [automatically integrated combinatorial: GO_REF:0000123]

2. acetolactate synthase activity, enabled by CPX-3034 [automatically integrated combinatorial: GO_REF:0000123]
   pyruvate + hydron + 2-oxobutanoate => carbon dioxide + (S)-2-acetyl-2-hydroxybutanoate [GO_REF:0000123]
   occurs in: cytosol [GO_REF:0000123]
   part of: L-isoleucine biosynthetic process [GO_REF:0000123]
   provides input for step 3 (ILV5 ketol-acid reductoisomerase activity) [automatically integrated combinatorial: GO_REF:0000123]

3. ketol-acid reductoisomerase activity, enabled by ILV5 [automatically integrated combinatorial: GO_REF:0000123]
   hydron + (S)-2-acetyl-2-hydroxybutanoate + NADPH(4-) => (2R,3R)-2,3-dihydroxy-3-methylpentanoate + NADP(3-) [GO_REF:0000123]
   occurs in: cytosol [GO_REF:0000123]
   part of: L-isoleucine biosynthetic process [GO_REF:0000123]
   provides input for step 4 (ILV3 dihydroxy-acid dehydratase activity) [automatically integrated combinatorial: GO_REF:0000123]

4. dihydroxy-acid dehydratase activity, enabled by ILV3 [automatically integrated combinatorial: GO_REF:0000123]
   (2R,3R)-2,3-dihydroxy-3-methylpentanoate => water + (S)-3-methyl-2-oxovalerate [GO_REF:0000123]
   occurs in: cytosol [GO_REF:0000123]
   part of: L-isoleucine biosynthetic process [GO_REF:0000123]
   provides input for step 6 (BAT1 L-isoleucine:2-oxoglutarate transaminase activity) [automatically integrated combinatorial: GO_REF:0000123]; step 5 (BAT2 L-isoleucine:2-oxoglutarate transaminase activity) [automatically integrated combinatorial: GO_REF:0000123]

5. L-isoleucine:2-oxoglutarate transaminase activity, enabled by BAT2 [automatically integrated combinatorial: GO_REF:0000123]
   (S)-3-methyl-2-oxovalerate + L-glutamate(1-) => L-isoleucine zwitterion + 2-oxoglutarate(2-) [GO_REF:0000123]
   occurs in: cytosol [GO_REF:0000123]
   part of: L-isoleucine biosynthetic process [GO_REF:0000123]

6. L-isoleucine:2-oxoglutarate transaminase activity, enabled by BAT1 [automatically integrated combinatorial: GO_REF:0000123]
   L-glutamate(1-) + (S)-3-methyl-2-oxovalerate => 2-oxoglutarate(2-) + L-isoleucine zwitterion [GO_REF:0000123]
   occurs in: cytosol [GO_REF:0000123]
   part of: L-isoleucine biosynthetic process [GO_REF:0000123]